Organism: Mus musculus
Source: miRTarBase
Content: experimentally tested microRNA to target interactions; genes are those of the organism named

Weak evidence from HITS-CLIP聽, PMID 24038734 (1):
Ankrd69

microRNA: hsa-miR-601
